Organism: Saccharomyces cerevisiae S288C
EC: 7.1.1.8
Location: Mitochondrion inner membrane; Single-pass membrane protein; Intermembrane side
General function: Energy production and conversion
Specific function: Heme-containing component of the ubiquinol-cytochrome c reductase complex (complex III or cytochrome b-c1 complex), which is part of the mitochondrial respiratory chain that generates an electrochemical potential coupled to ATP synthesis. The complex couples electron transfer from ubiquinol to cytochrome c

Gene Ontology
Function: iron ion binding; binding; ion binding; cation binding; metal ion binding; transition metal ion binding; heme binding; electron carrier activity

References
PMID 6092058, PMID 9133743, PMID 9169874, PMID 14562106, PMID 10873857, PMID 11880631

Protein: Cytochrome c1, heme protein, mitochondrial (CYT1, YOR065W, UniProt P07143); also called Complex III subunit 4, Complex III subunit IV, Cytochrome b-c1 complex subunit 4, Ubiquinol-cytochrome-c reductase complex cytochrome c1 subunit, Cytochrome c-1